Reaction: H(+) (MNXM1) + 25-hydroxyvitamin D2 (MNXM734758) + O2 (MNXM735438) + NADPH (MNXM738702) = NADP(+) (MNXM5) + 1alpha,25-dihydroxyvitamin D2 (MNXM737660) + H2O (WATER)
Mass and charge balanced.
Compounds:
- H(+) (MNXM1; mnx:PROTON), H, charge 1, SMILES [H+]
- 25-hydroxyvitamin D2 (MNXM734758; chebi:86319), C28H44O2, charge 0, SMILES C=C1CC[C@H](O)C/C1=C/C=C1\CCC[C@]2(C)[C@@H]([C@H](C)/C=C/[C@H](C)C(C)(C)O)CC[C@@H]12
- O2 (MNXM735438; chebi:15379), O2, charge 0, SMILES O=O
- NADPH (MNXM738702; chebi:57783), C21H26N7O17P3, charge -4, SMILES NC(=O)C1=CN([C@@H]2O[C@H](COP(=O)([O-])OP(=O)([O-])OC[C@H]3O[C@@H](N4C=NC5=C4N=CN=C5N)[C@H](OP(=O)([O-])[O-])[C@@H]3O)[C@@H](O)[C@H]2O)C=CC1
- NADP(+) (MNXM5; chebi:58349), C21H25N7O17P3, charge -3, SMILES NC(=O)C1=CC=C[N+]([C@@H]2O[C@H](COP(=O)([O-])OP(=O)([O-])OC[C@H]3O[C@@H](N4C=NC5=C4N=CN=C5N)[C@H](OP(=O)([O-])[O-])[C@@H]3O)[C@@H](O)[C@H]2O)=C1
- 1alpha,25-dihydroxyvitamin D2 (MNXM737660; chebi:86320), C28H44O3, charge 0, SMILES C=C1/C(=C\C=C2/CCC[C@]3(C)[C@@H]([C@H](C)/C=C/[C@H](C)C(C)(C)O)CC[C@@H]23)C[C@@H](O)C[C@@H]1O
- H2O (WATER; mnx:WATER), H2O, charge 0, SMILES [H]O[H]

The same reaction in each source database:
- BiGG: H2O H2O + Nicotinamide adenine dinucleotide phosphate + 1-alpha,25-Dihydroxyvitamin D2 = H+ + Nicotinamide adenine dinucleotide phosphate - reduced + O2 O2 + 25-Hydroxyvitamin D2
- VMH: O2 + h + Nicotinamide adenine dinucleotide phosphate - reduced + 25-Hydroxyvitamin D2 => Water + Nicotinamide adenine dinucleotide phosphate + 1-alpha,25-Dihydroxyvitamin D2

Names: 1-alpha-Vitamin D-25-hydroxylase (D2)

Source identifiers: BiGG 25VITD2Hm, VMH 25VITD2Hm
MetaNetX MNXR94740
